indole-3-carbinol (cpd26650) in ModelSEED biochemistry

formula C9H9NO, charge 0, mass 147.0; SMILES OCc1c[nH]c2ccccc12; InChIKey IVYPNXXAYMYVSP-UHFFFAOYSA-N

Synonyms: 1H-(indol-3-yl)methanol; 3-hydroxymethylindole; indole-3-methanol

MetaCyc CPDQT-428

Formed in:
- 3,3'-diindolylmethane => 2 indole-3-carbinol (rxn27077)
- H2O + H+ + indole-3-carbinonium ion => indole-3-carbinol (rxn41810)
- H2O + O2 + Skatole => H2O2 + indole-3-carbinol (rxn58710)
Consumed in:
- H+ + Thiocyanate + indole-3-carbinol => H2O + indol-3-ylmethylisothiocyanate (rxn27076)
- indole-3-carbinol => methyl indole-3-carboxylate (rxn27078)
- indole-3-carbinol => 2 H+ + Indole-3-carbaldehyde (rxn27079)
- GSH + indole-3-carbinol <=> H2O + indol-3-ylmethyl-glutathione (rxn27080)
- L-Cysteine + indole-3-carbinol <=> H2O + indol-3-ylmethyl-cysteine (rxn27081)
- L-Ascorbate + H+ + indole-3-carbinol => H2O + ascorbigen (rxn27082)
- 2 indole-3-carbinol <=> H2O + Formaldehyde + 3,3'-diindolylmethane (rxn41489)
- Acceptor + indole-3-carbinol <=> Indole-3-carbaldehyde + Donor-H2 (rxn46043)